TAF7 (TAF7 RNA polymerase II, TATA box binding protein (TBP)-associated factor, 55kDa)
Signalling relations curated in SPIKE. Organism: Homo sapiens.

- Interacts with: HSF1 (IP) [PMID 16189514]; TAF1 (IP) [PMID 16713569]